Organism: Pseudomonas aeruginosa PAO1
Location: Cell inner membrane; Peripheral membrane protein; Cytoplasmic side
General function: Involved in electron carrier activity
Specific function: Two distinct, membrane-bound, FAD-containing enzymes are responsible for the catalysis of fumarate and succinate interconversion; the fumarate reductase is used in anaerobic growth, and the succinate dehydrogenase is used in aerobic growth

Reactions
Succinic acid + Acceptor <=> Fumaric acid + Reduced acceptor
ETR-Quinones + succinate => ETR-Quinols + fumarate
Succinic acid + acceptor => Fumaric acid + reduced acceptor

Metabolites
FAD; FADH2; Fumaric acid; Hydroquinone; Quinone; Succinic acid; Ubiquinol-1; Ubiquinol-10; Ubiquinol-2; Ubiquinol-3; Ubiquinol-4; Ubiquinol-5; Ubiquinol-6; Ubiquinol-7; Ubiquinol-8; Ubiquinol-9; Ubiquinone-0; Ubiquinone-1; Ubiquinone-10; Ubiquinone-2; Ubiquinone-3; Ubiquinone-4; Ubiquinone-5; Ubiquinone-6; Ubiquinone-7; Ubiquinone-8

Gene Ontology
Function: adenyl nucleotide binding; binding; catalytic activity; electron carrier activity; FAD or FADH2 binding; nucleoside binding; oxidoreductase activity; oxidoreductase activity, acting on the CH-CH group of donors; purine nucleoside binding
Process: acetyl-CoA catabolic process; acetyl-CoA metabolic process; cellular metabolic process; coenzyme metabolic process; cofactor metabolic process; electron transport chain; generation of precursor metabolites and energy; metabolic process; oxidation reduction; tricarboxylic acid cycle

Protein: Succinate dehydrogenase flavoprotein subunit (sdhA, PA1583)